Organism: Campylobacter jejuni subsp. jejuni serotype O:2 (strain ATCC 700819 / NCTC 11168)

Sub-pathway: 3-deoxy-D-manno-octulosonate from D-ribulose 5-phosphate
Step 2 of 3: 2-dehydro-3-deoxyphosphooctonate aldolase, gene kdsA (Cj0384c), UniProt Q9PIB8, EC 2.5.1.55
  D-arabinose 5-phosphate + phosphoenolpyruvate + H2O = 3-deoxy-alpha-D-manno-2-octulosonate-8-phosphate + phosphate [RHEA:14053]
  Location: Cytoplasm
  Evidence for the pathway: by sequence model

Pathway: 3-deoxy-D-manno-octulosonate biosynthesis (carbohydrate biosynthesis) in Campylobacter jejuni subsp. jejuni serotype O:2 (strain ATCC 700819 / NCTC 11168).
